RHEA:52252: bacteriochlorophyllide c C-7(1)-hydroxylase

Enzyme classification: EC 1.17.98.2, bacteriochlorophyllide c C-7(1)-hydroxylase
Equation: a bacteriochlorophyllide c + 2 S-adenosyl-L-methionine + H2O = a bacteriochlorophyllide e + 2 5'-deoxyadenosine + 2 L-methionine + 2 H(+)
Left side:
- a bacteriochlorophyllide c [bacteriochlorophyllide c(1−)]: CHEBI:90965; formula C32H29MgN4O4R2, charge -1; SMILES *CC1=C(C)C2=[N+]3C1=Cc1c(*)c4c5n1[Mg-2]31n3c(c(C(C)O)c(C)c3=C(C)C3=[N+]1C(=C5CC4=O)[C@@H](CCC(=O)[O-])[C@@H]3C)=C2
- H2O [water]: CHEBI:15377; formula H2O, charge 0; SMILES O
- 2 x S-adenosyl-L-methionine [S-adenosyl-L-methionine zwitterion]: CHEBI:59789; formula C15H23N6O5S, charge 1; SMILES C[S+](CC[C@H]([NH3+])C(=O)[O-])C[C@H]1O[C@@H](n2cnc3c(N)ncnc32)[C@H](O)[C@@H]1O
Right side:
- a bacteriochlorophyllide e [bacteriochlorophyllide e(1−)]: CHEBI:136512; formula C32H27MgN4O5R2, charge -1; SMILES *CC1=C(C=O)C2=[N+]3C1=Cc1c(*)c4c5n1[Mg-2]31n3c(c(C(C)O)c(C)c3=C(C)C3=[N+]1C(=C5CC4=O)[C@@H](CCC(=O)[O-])[C@@H]3C)=C2
- 2 x 5'-deoxyadenosine: CHEBI:17319; formula C10H13N5O3, charge 0; SMILES C[C@H]1O[C@@H](n2cnc3c(N)ncnc32)[C@H](O)[C@@H]1O
- 2 x L-methionine [L-methionine zwitterion]: CHEBI:57844; formula C5H11NO2S, charge 0; SMILES CSCC[C@H]([NH3+])C(=O)[O-]
- 2 x H(+) [hydron]: CHEBI:15378; formula H, charge 1; SMILES [H+]
Reaction SMILES (left to right): *CC1=C(C)C2=[N+]3/C1=C\C1=C(/*)C4=C5C(=C6[C@@H](CCC(=O)[O-])[C@H](C)C7=[N+]6[Mg-2]3(N51)N1/C(=C\2)C(C(C)O)=C(C)/C1=C/7C)CC4=O.C[S+](CC[C@H]([NH3+])C(=O)[O-])C[C@H]1O[C@@H](N2C=NC3=C2N=CN=C3N)[C@H](O)[C@@H]1O.C[S+](CC[C@H]([NH3+])C(=O)[O-])C[C@H]1O[C@@H](N2C=NC3=C2N=CN=C3N)[C@H](O)[C@@H]1O.[H]O[H]>>*CC1=C(C=O)C2=[N+]3/C1=C\C1=C(/*)C4=C5C(=C6[C@@H](CCC(=O)[O-])[C@H](C)C7=[N+]6[Mg-2]3(N51)N1/C(=C\2)C(C(C)O)=C(C)/C1=C/7C)CC4=O.C[C@H]1O[C@@H](N2C=NC3=C(N)N=CN=C32)[C@H](O)[C@@H]1O.C[C@H]1O[C@@H](N2C=NC3=C(N)N=CN=C32)[C@H](O)[C@@H]1O.CSCC[C@H]([NH3+])C(=O)[O-].CSCC[C@H]([NH3+])C(=O)[O-].[H+].[H+]
Status: approved, chemically balanced.
Cross-references: KEGG R11710
Comment: Multi-step reaction: RHEA:49164 + RHEA:52256 + RHEA:52260

Enzymes curated in Swiss-Prot (1 proteins, 1 organisms):
- Chlorobaculum limnaeum: bciD, Bacteriochlorophyllide c C-7(1)-hydroxylase (N0DKX5; experimental; PMID:27994052)

Literature: PMID:23560066, PMID:27994052
